Curated chemical-gene interactions, Comparative Toxicogenomics Database
Organism: Danio rerio

The compound results in increased expression of mRNA:
- aldh1a2, junba, vcana (PMID 24052562)
- il1b, ptgs2a, tnfa (PMID 22847133)

The compound results in decreased expression of mRNA:
- dre-mir-138, tbx2a (PMID 24052562)

Interactions in context:
- DRE-MIR-138 results in decreased susceptibility to the compound (PMID 24052562)

Effects on cell and tissue processes:
- the compound affects ganglion development, in Embryo, Nonmammalian, Trigeminal Ganglion, Neurons, Cell Body (PMID 36460223)
- [the compound affects ganglion development] which results in decreased neuron projection, in Embryo, Nonmammalian, Trigeminal Ganglion, Neurons (PMID 36460223)
- the compound affects larval locomotory behavior, in Embryo, Nonmammalian (PMID 36460223)
- [the compound affects larval locomotory behavior] which affects swimming behavior, in Embryo, Nonmammalian (PMID 36460223)
- the compound results in decreased neuron projection, in Embryo, Nonmammalian, Trigeminal Ganglion, Neurons (PMID 36460223)
- the compound affects swimming behavior, in Embryo, Nonmammalian (PMID 36460223)

Compound: Citrinin (MeSH D002953)
